MNXR130586: 21-hydroxysteroid dehydrogenase (NADP(+))

Reaction: 21-Dehydro-delta1-cortisol + NADPH = prednisolone + NADP(+)
Not balanced or not checked.
Compounds:
- 21-Dehydro-delta1-cortisol (MNXM164170; sabiorkM:26667)
- NADPH (MNXM738702; chebi:57783), C21H26N7O17P3, charge -4, SMILES NC(=O)C1=CN([C@@H]2O[C@H](COP(=O)([O-])OP(=O)([O-])OC[C@H]3O[C@@H](N4C=NC5=C4N=CN=C5N)[C@H](OP(=O)([O-])[O-])[C@@H]3O)[C@@H](O)[C@H]2O)C=CC1
- prednisolone (MNXM164729; chebi:8378), C21H28O5, charge 0, SMILES C[C@]12C=CC(=O)C=C1CC[C@@H]1[C@@H]2[C@@H](O)C[C@@]2(C)[C@H]1CC[C@]2(O)C(=O)CO
- NADP(+) (MNXM5; chebi:58349), C21H25N7O17P3, charge -3, SMILES NC(=O)C1=CC=C[N+]([C@@H]2O[C@H](COP(=O)([O-])OP(=O)([O-])OC[C@H]3O[C@@H](N4C=NC5=C4N=CN=C5N)[C@H](OP(=O)([O-])[O-])[C@@H]3O)[C@@H](O)[C@H]2O)=C1
EC numbers: 1.1.1.151 (21-hydroxysteroid dehydrogenase (NADP(+)))

The same reaction in each source database:
- SABIO-RK 11545: H+ + NADPH + 21-Dehydro-delta1-cortisol = NADP+ + delta1-Cortisol
